thrb (ZFIN:ZDB-GENE-990415-268)
Organism: Danio rerio
Type: Gene Ontology causal activity model

Annotated activities:
- thrb acts causally upstream of or within retinal cone cell development [mutant phenotype: PMID 23980162]
- thrb acts causally upstream of or within retinal cone cell fate determination [mutant phenotype: PMID 30592497]
- thrb acts causally upstream of or within inner ear development [mutant phenotype: PMID 26802880]
- thrb acts causally upstream of or within regulation of DNA-templated transcription [direct assay: PMID 17583703]
- thrb acts causally upstream of or within thyroid hormone receptor signaling pathway [mutant phenotype: PMID 26802880]
- thrb acts causally upstream of or within camera-type eye development [mutant phenotype: PMID 26802880]
- thrb has nuclear receptor activity [direct assay: PMID 17583703]